A biochemical reaction

[Equation]
L-Cysteine + Oxygen <=> 3-Sulfino-L-alanine

[Compounds]
Oxygen (C00007, O2)
L-Cysteine (C00097, C3H7NO2S)
3-Sulfino-L-alanine (C00606, C3H7NO4S)

[Substrate-product pairs]
L-Cysteine / 3-Sulfino-L-alanine (RC00404)

[Pathways]
Cysteine and methionine metabolism (map00270)
Taurine and hypotaurine metabolism (map00430)
Metabolic pathways (map01100)

This reaction is L-cysteine:oxygen oxidoreductase.
KEGG reaction R00893

[Enzymes]
cysteine dioxygenase (EC 1.13.11.20)

[Orthologs]
cysteine dioxygenase (CDO1, K00456): human CDO1

[Cross-references]
RHEA: 20444
